6-Acetamido-2-oxohexanoate
KEGG compound C05548
Also called: 2-Oxo-6-acetamidocaproate

Properties
Formula: C8H13NO4
Exact mass: 187.0845
Mol weight: 187.19

Reactions
N6-Acetyl-L-lysine + 2-Oxoglutarate <=> 6-Acetamido-2-oxohexanoate + L-Glutamate (R04029, EC 2.6.1.65)
5-Acetamidopentanoate + NADH + H+ + CO2 <=> 6-Acetamido-2-oxohexanoate + NAD+ + H2O (R04142, EC 1.2.4.-)
6-Acetamido-2-oxohexanoate + H2O <=> Acetate + 6-Amino-2-oxohexanoate (R04174, EC 3.5.1.17)

Pathways
Lysine degradation (map00310)
Metabolic pathways (map01100)

Cross-references
PubChem: 7884
ChEBI: 28376
J-GLOBAL: J2.368.593K
